A conserved genomic region in Enterobacteria that contains the yidE gene, coding for a mediator on hyperadherence.

The yidE gene encodes a putative transport and membrane-associated protein, and is found in the Enterobacteriaceae. Insertion mutagenesis of this locus results in enhanced adherence to HeLa cells in Escherichia coli O157:H7 (PMID: 12933841) and to other biological surfaces (PMID: 16332780).

These are the curators' notes on the SEED subsystem Mediator of hyperadherence YidE in Enterobacteria and its conserved region.